MNXR185227: reaction in the MetaNetX namespace

Reaction: (+)-5-epi-aristolochene + Reduced flavin + O2 = Flavin + 1-deoxycapsidiol + H2O
Not balanced or not checked.

The same reaction in each source database:
- ModelSEED rxn43552: O2 + 5-Epiaristolochene + Reduced flavin = H2O + H+ + Flavin + 1-deoxy-capsidiol
